# NikR regulon

Organism: Chlorobium limicola DSM 245
Source: RegPrecise 3
Regulator type: Transcription factor
Regulation mode: repressor
Size: 4 genes in 1 operons
Method: comparative genomics reconstruction; positions are relative to the first gene's start codon

Regulated operons:
- ompN-nikMN-nikQ-nikO. Site: GTAACAC-(13)-GTGCTAC at -54 (score 7.8). Genes: ompN (Clim_2004): Hypothetical outer membrane porin, nickel regulated; nikMN (Clim_2005): Substrate-specific component NikM of nickel ECF transporter / Additional substrate-specific component NikN of nickel ECF transporter; nikQ (Clim_2006): Transmembrane component NikQ of energizing module of nickel ECF transporter; nikO (Clim_2007): ATPase component NikO of energizing module of nickel ECF transporter.

Biological process: Nickel homeostasis
Effector: Nickel ion, (Ni2+)
Regulator family: NikR
Regulator locus tag: Clim_2003
Regulog: NikR - Chlorobiales
